Organism: Pseudomonas aeruginosa PAO1
Location: Outer Membrane
General function: transport
Specific function: lipid binding, transporter activity

Gene Ontology
Component: membrane
Function: lipid binding; transporter activity
Process: transport

Protein: probable outer membrane component of multidrug efflux pump (PA1238); also called opmJ